Candidate Homo sapiens genes, from OCR of the figure and alias matching: TAF1, GAPDH, ATG3, NBR1, ATG13

Caption: Schematic diagram of autophagy regulation under various stresses. KIN10, a catalytic subunit of SnRK1, is activated by stresses to phosphorylate TOR-interacting proteins, in turn inhibiting TOR kinase activity and activating ATG1. Additionally, active KIN10 can phosphorylate ATG6 and activate the PI3K complex to induce autophagy by an ATG1 kinase independent pathway. Under nutrient starvation stress, SnRK2 is activated by ABA to inhibit the activity of the TOR complex, and the expression of ATG genes are induced by the transcription factor ATAF1, resulting in the promotion of autophagy. Nutrient starvation stress can also cause the dissociation of GAPDH and ATG3, thus promoting the binding of ATG8 and ATG3. The expression of ATG genes are induced by WRKY33 and HsfA1a under heat stress to promote the degradation of protein aggregates through autophagy. Autophagy can also be induced by drought stress in an ethylene-dependent manner. Moreover, autophagy is also regulated by ROS levels during drought stress, in which AOX plays an important role.
Paper: Autophagy: An Intracellular Degradation Pathway Regulating Plant Survival and Stress Response. Tong Su, et al. Front Plant Sci. 2020;11:164. PMC7058704, Figure 2
Pathway figure: Autophagy regulation under various stresses
